MARK3
Type: protein
Organism: Homo sapiens
Identifier: P27448
Protein name: MAP/microtubule affinity-regulating kinase 3

Curated causal relations that act on it:
STK11 (Serine/threonine-protein kinase STK11) up-regulates the activity of MARK3 by phosphorylation at Ser215 (KLDTFCGsPPYAAPE), Thr211 (TVGGKLDtFCGSPPY).
  Evidence (PMID 12879020; Homo sapiens, HeLa-S3 cell): Regulation of the wnt signalling component par1a by the peutz-jeghers syndrome kinase lkb1. Lkb1 is a master kinase that activates 13 kinases of the ampk subfamily, including mark/par-1. Mark3 is activated by phosphorylation on thr-211.

PIM (protein family: PIM1, PIM3, PIM2) down-regulates MARK3 by phosphorylation at Ser96 (KTQLNPTsLQKLFRE), Thr95 (DKTQLNPtSLQKLFR), Thr90 (AIKIIDKtQLNPTSL).
  Evidence (PMID 15319445; Homo sapiens): Here we show that the protein kinase cdc25 c-associated kinase 1 (c-tak1) is a binding partner and a substrate of pim-1.

PIM1 (Serine/threonine-protein kinase pim-1) down-regulates MARK3 by phosphorylation at Ser96 (KTQLNPTsLQKLFRE), Thr95 (DKTQLNPtSLQKLFR), Thr90 (AIKIIDKtQLNPTSL).
  Evidence (PMID 15319445; Homo sapiens): Here we show that the protein kinase cdc25 c-associated kinase 1 (c-tak1) is a binding partner and a substrate of pim-1.

PRKCZ (Protein kinase C zeta type) down-regulates MARK3 by phosphorylation at Thr564 (RGTASRStFHGQPRE).
  Evidence (PMID 15084291; Homo sapiens): Hpar-1a, t564, is phosphorylated in vivo and by apkc in vitro.This study establishes a novel functional link between two central determinants of cellular polarity, apkc and par-1, and suggests a model by which apkc may regulate par-1 in polarized cells